Data on one enzyme class from the literature (BRENDA) (part 23 of 26)

Molecular weight:
- 100000 Da (recombinant enzyme, gel filtration); Aspergillus niger [Arand 1999]
- 110000 Da (equilibrium sedimentation); Oryctolagus cuniculus [Waechter 1982]
- 120000 Da; Mus musculus [Meijer 1985a]
- 120000 Da (gel filtration); Rattus norvegicus [Schladt 1988a, Thomas 1990]
- 130000 Da (about, gel filtration); Mus musculus, Homo sapiens, Rattus norvegicus [Morisseau 2000]
- 130000 Da (gel filtration); Mus musculus, Homo sapiens [Gill 1983, Prestwich 1985, Thomas 1990]
- 140000 Da (gel filtration, monomeric or dimeric enzyme, dependent on conditions); Homo sapiens [Wang 1982]
- 185000 Da (gel filtration); Aspergillus niger [Morisseau 1999]
- 24000 recombinant enzyme, SDS-PAGE; Homo sapiens [Cronin 2008]
- 32000 Da (2 * 32000, SDS-PAGE); Glycine max [Blee 1992]
- 32140 Da (x * 32140, calculation from nucleotide sequence); Corynebacterium sp. [Misawa 1998]
- 33000 Da (1 * 33000, recombinant enzyme, SDS-PAGE, 1 * 36171, recombinant and native enzymes, mass spectrometry, 1 * 36000, native enzyme, sedimentation equilibrium analysis); Glycine max [Arahira 2000]
- 340000 Da (gel filtration); Corynebacterium sp. [Misawa 1998]
- 35000 Da (n * 35000, about); Solanum tuberosum, Glycine max, Arabidopsis thaliana, Ricinus communis [Newman 2005]
- 35000 Da (x * 35000, about); Vicia sativa, Triticum aestivum, Spinacia oleracea, Nicotiana tabacum, Brassica napus, Apium graveolens, Oryza sativa, Ananas comosus, Euphorbia lagascae, Citrus jambhiri, Malus pumila [Newman 2005]
- 36000 Da (1 * 33000, recombinant enzyme, SDS-PAGE, 1 * 36171, recombinant and native enzymes, mass spectrometry, 1 * 36000, native enzyme, sedimentation equilibrium analysis); Glycine max [Arahira 2000]
- 36000 Da (1 * 36000, SDS-PAGE); Arabidopsis thaliana, cress [Morisseau 2000]
- 36171 Da (1 * 33000, recombinant enzyme, SDS-PAGE, 1 * 36171, recombinant and native enzymes, mass spectrometry, 1 * 36000, native enzyme, sedimentation equilibrium analysis); Glycine max [Arahira 2000]
- 37000 Da (1 * 37000, SDS-PAGE); Brassica napus [Bellevik 2002a]
- 37000 Da (x * 37000, SDS-PAGE); Arabidopsis thaliana [Bellevik 2002b]
- 38000 Da (x * 38000, recombinant enzyme from insect cells, SDS-PAGE); Solanum tuberosum [Stapleton 1994]
- 38061 Da (x * 38061, MALDI-TOF); Arabidopsis thaliana [Bellevik 2002b]
- 38200 Da (calculated from sequence); Trichoderma reesei [de Oliveira 2016]
- 39000 Da (1 * 39000, SDS-PAGE); Solanum tuberosum [Morisseau 2000]
- 40000 Da (about, gel filtration); Solanum tuberosum, Arabidopsis thaliana [Morisseau 2000]
- 40000 Da (gel filtration); Solanum tuberosum, cress [Morisseau 2000]
- 45000 Da (4 * 45000, SDS-PAGE); Aspergillus niger [Morisseau 1999]
- 45000 Da (gel filtration); Brassica napus [Bellevik 2002a]
- 49000 Da (x * 49000, SDS-PAGE); Homo sapiens, Rattus norvegicus [Thomas 1990]
- 50000 Da (x * 50000, SDS-PAGE); Rattus norvegicus [Wang 1982]
- 55000 Da (gel filtration); Mus musculus [Hammock 1986]
- 57000 Da (2 * 57000, SDS-PAGE); Oryctolagus cuniculus [Waechter 1982]
- 57000 Da (gel filtration); Mus musculus [Chang 1991]
- 57900 Da (gel filtration); Homo sapiens [Dietze 1990]
- 58000 Da (2 * 58000, SDS-PAGE); Mus musculus [Prestwich 1985]
- 58000 Da (gel filtration, monomeric or dimeric enzyme, dependent on conditions); Homo sapiens [Wang 1982]
- 59000 Da (1 * 59000, SDS-PAGE); Mus musculus [Chang 1991]
- 59000 Da (1 * 59000, monomeric and dimeric enzyme forms retain catalytic activity, SDS-PAGE); Mus musculus [Hammock 1986]
- 59000 Da (2 * 59000, SDS-PAGE); Mus musculus [Gill 1983]
- 60000 Da (2 * 60000, SDS-PAGE); Mus musculus, Rattus norvegicus, Homo sapiens [Meijer 1985a, Schladt 1988a, Morisseau 2000, Thomas 1990]
- 60000 Da (x * 60000, SDS-PAGE); Mus musculus, Cavia porcellus [Meijer 1988, Miki 1989]
- 60700 Da (uninduced murine liver, gel filtration); Mus musculus [Dietze 1990]
- 61500 Da (x * 61500, SDS-PAGE); Mus musculus [Shin 2005]
- 62000 Da (2 * 62000); Homo sapiens, Mus musculus, Mammalia [Qiu 2011, Revermann 2010b, Marino 2009]
- 62000 Da (2 * 62000, SDS-PAGE); Homo sapiens [Harris 2013]
- 62000 Da (2 * 62000, about); Cavia porcellus, Homo sapiens, Rattus norvegicus, Sus scrofa, Oryctolagus cuniculus, Mesocricetus auratus, Equus caballus, Macaca mulatta, Papio sp., Mus musculus [Newman 2005]
- 62000 Da (SDS-PAGE); Homo sapiens [Shi 2008]
- 62500 Da (1 * 62500); Homo sapiens [Morisseau 2005]
- 62500 Da (2 * 62500); Homo sapiens [Morisseau 2008]
- 62600 Da (calculated from amino acid sequence); Homo sapiens [Shi 2008]
- 62600 Da (induced murine liver, gel filtration); Mus musculus [Dietze 1990]
- 63000 Da (x * 63000, recombinant enzyme, SDS-PAGE); Gallus gallus [Harris 2006]
- 63800 Da (predicted: 63600, SPEH1); Strongylocentrotus purpuratus [Harris 2008]
- 64200 Da (gel filtration); Glycine max [Blee 1992]
- 64200 Da (predicted: 64400, SPEH2); Strongylocentrotus purpuratus [Harris 2008]
- 64800 Da (x * 64800, SDS-PAGE); Danio rerio [Woo 2012a]
- 65000 Da (SDS-PAGE); Rattus norvegicus [Rawal 2009]
- 65000 Da (x * 65000, SDS-PAGE); Rattus norvegicus [DuTeaux 2004]
- 80000 Da (2 * 80000, SDS-PAGE, dimerization is required for enzymatic activity); Homo sapiens [Nelson 2013]

pH optimum:
- 5 (with allylic epoxyalcohols as substrates); Homo sapiens, Mus musculus [Yamanashi 2018]
- 5.2-8.3 (assay at pH 5.2, 7.4, and 8.3); Mus musculus, Homo sapiens [Dietze 1993a]
- 6; Danio rerio [Woo 2012a]
- 6 (assay at); Danio rerio [Woo 2012b]
- 6-10 (reaction with (R)-p-nitrostyrene oxide, wild-type and mutant enzymes Y215F and Y152F); Agrobacterium tumefaciens [Rink 2000]
- 6-7 (reaction with trans-stilbene oxide); Brassica napus [Bellevik 2002a]
- 6.5; Priestia megaterium [Gong 2003]
- 6.5-7.4; Mus musculus [Meijer 1985b]
- 6.8; Mus musculus [Chang 1991]
- 6.8 (hydration of styrene oxide); Oryctolagus cuniculus [Waechter 1982]
- 7; Aspergillus niger [Morisseau 1999]
- 7 (activity towards trans-stilbene oxide); Arabidopsis thaliana [Bellevik 2002b]
- 7 (assay at); Mus musculus, Homo sapiens, Rattus norvegicus [Jones 2005, Falck 2009, Eldrup 2009, Amano 2015, Kim 2018, Bloecher 2016, Meirer 2016]
- 7-7.5; Homo sapiens, Xenopus laevis [Morisseau 2005, Purba 2014]
- 7.2; Trichoderma reesei [de Oliveira 2016]
- 7.2 (assay at); Mus musculus, Homo sapiens [Barbosa-Sicard 2009]
- 7.4; Rattus norvegicus, Gallus gallus [Schladt 1988a, Harris 2006]
- 7.4 (assay at); Rattus norvegicus, Homo sapiens, Aspergillus niger, Mus musculus, Solanum tuberosum, Canis lupus familiaris [Summerer 2002, DuTeaux 2004, Srivastava 2004, Arand 1999, Tran 2005, Dietze 1993b, McElroy 2003, Draper 1999, Luria 2009, Tsai 2010, Zhang 2009b, Liu 2009b, Lee 2017, Liu 2015, Burmistrov 2018, Abis 2019]
- 7.4 (assay at, cytosolic fraction); Mus musculus [Haeggstroem 1986]
- 7.4 (cytosolic enzyme); Homo sapiens, Rattus norvegicus [Thomas 1990]
- 7.4 (for SPEH1 epxide hydrolase activity); Strongylocentrotus purpuratus [Harris 2008]
- 7.4-7.6; Mus musculus, Homo sapiens [Morisseau 1998]
- 7.4-9 (assay at); Cavia porcellus, Mus musculus, Rattus norvegicus [Ota 1980]
- 7.5; Glycine max [Blee 1992]
- 7.5 (assay at); Homo sapiens [Gurung 2018]
- 8 (assay at); Pseudomonas sp. [Li 2003]
- 8 (assay at, purified enzyme); Mus musculus [Haeggstroem 1986]
- 9; Rattus norvegicus [Thomas 1990]
- 9 (assay at); Mus musculus [Dietze 1991]
- 9 (microsomal enzyme); Homo sapiens [Thomas 1990]

pH range:
- sEH is largely inactive at basic pH values; Homo sapiens [Morisseau 2008]
- 4.5-10 (pH 4.5: about 90% of maximal activity, pH 5.0: about 50% of maximal activity, 6.0: about 60% of maximal activity, pH 8.5: about 90% of maximal acticity, pH 9.0: about 70% of maximal activity, pH 10.0: about 35% of maximal activity); Arabidopsis thaliana [Bellevik 2002b]
- 4.5-8 (pH 4.5: about 40% of maximal activity, pH 8.0: about 50% of maximal activity, reaction with trans-stilbene oxide); Brassica napus [Bellevik 2002a]
- 5-6 (maximal activity at pH 5.0, 70% of maximal activity at pH 6.0, no activity at pH 7.0-8.0, with allylic epoxyalcohols as substrates); Homo sapiens, Mus musculus [Yamanashi 2018]
- 5.5-8 (pH 5.5: about 35% of maximal activity, pH 8.0: about 45% of maximal activity); Aspergillus niger [Morisseau 1999]
- 5.5-9.5 (pH 5.5: about 30% of maximal activity, pH 9.5: about 25% of maximal activity); Glycine max [Blee 1992]
- 6-8.2 (pH 6.0: about 55% of maximal activity, pH 8.2: about 40% of maximal activity); Trichoderma reesei [de Oliveira 2016]
- 6-9 (pH 6.0: about 35% of maximal activity, pH 9.0: about 60% of maximal activity); Rattus norvegicus [Schladt 1988a]
- 6.2-8.1 (pH 6.2: about 80% of maximal activity, pH 8.1: about 35% of maximal activity); Oryctolagus cuniculus [Waechter 1982]
- 7.4-9; Cavia porcellus, Mus musculus, Rattus norvegicus [Ota 1980]
- 7.4-9 (cytosolic enzyme shows higher activity at pH 7.4, microsomal enzyme shows higher activity at pH 9.0); Homo sapiens [Schladt 1988b]

Temperature optimum:
- the enantioselective resolution at low temperature, 10°C, shows the highest yield; Danio rerio [Woo 2012b]
- 22 °C (assay at); Homo sapiens [Bloecher 2016]
- 22 °C (assay at room temperature); Homo sapiens [Amano 2015, Meirer 2016]
- 23-50 °C (highly active at temperatures ranging from 23°C to 50°C); Trichoderma reesei [de Oliveira 2016]
- 25 °C (assay at); Mus musculus, Homo sapiens [Dietze 1993b, Gurung 2018]
- 26 °C (assay at); Rattus norvegicus [Summerer 2002]
- 30 °C; Priestia megaterium, Xenopus laevis [Gong 2003, Purba 2014]
- 30 °C (assay at); Pseudomonas sp., Rattus norvegicus, Mus musculus, Homo sapiens, Gallus gallus, Solanum tuberosum, Canis lupus familiaris, Danio rerio [Li 2003, DuTeaux 2004, Jones 2005, Morisseau 1998, Tran 2005, McElroy 2003, Harris 2006, Draper 1999, Luria 2009, Tsai 2010, Falck 2009, Liu 2009b, Lee 2017, Woo 2012b, Abis 2019]
- 37 °C (assay at); Homo sapiens, Aspergillus niger, Mus musculus, Rattus norvegicus [Srivastava 2004, Arand 1999, Dietze 1991, Dietze 1993a, Haeggstroem 1986, Draper 1999, Barbosa-Sicard 2009, Zhang 2009b, Eldrup 2009, Liu 2015, Burmistrov 2018, Kim 2018, Yamanashi 2018]
- 37 °C (inhibition assay at); Mus musculus [Dietze 1993b]
- 40 °C; Aspergillus niger [Morisseau 1999]
- 40 °C (when the cosolvent DMSO is replaced by an emulsifier (Tween-80, 0.5% w/v) as an alternative additive to help disperse the water-insoluble substrate the temperature optimum shifts from 30°C to 40°C); Priestia megaterium [Gong 2003]
- 50 °C; Mus musculus [Meijer 1985b]
- 51 °C; Mus musculus [Chang 1991]
- 54 °C (activity towards trans-stilbene oxide); Arabidopsis thaliana [Bellevik 2002b]
- 55 °C (reaction with trans-stilbene oxide); Brassica napus [Bellevik 2002a]

Temperature range:
- 15-45 °C (15°C: about 50% of maximal activity, 45°C: about 65% of maximal activity); Aspergillus niger [Morisseau 1999]
- 30-55 °C (30°C: about 35% of maximal activity, 55°C: maximum, 65°C: no activity, reaction with trans-stilbene oxide); Brassica napus [Bellevik 2002a]
- 37-51 °C (37°C: about 60% of maximal activity, 51°C: optimum); Mus musculus [Chang 1991]
- 37-55 °C (37°C: about 60% of maximal activity, 55°C: about 50% of maximal activity of the enzyme from clofibrate-treated animals, about 80% of maximal activity of the enzyme from untreated animals); Mus musculus [Meijer 1985b]

pI:
- 4.5 (electrofocusing, pH-gradient 3.0-7.0); Arabidopsis thaliana [Morisseau 2000]
- 5 (electrofocusing, pH-gradient 3.0-7.0); Solanum tuberosum [Morisseau 2000]
- 5-6; Cavia porcellus, Rattus norvegicus, Sus scrofa, Oryctolagus cuniculus, Mesocricetus auratus, Equus caballus, Macaca mulatta [Newman 2005]
- 5.1-6.1 (isoelectric focusing); Homo sapiens [Wang 1982]
- 5.2 (isoelectric focusing); Glycine max [Arahira 2000]
- 5.5 (electrofocusing, pH-gradient 3.0-7.0); Mus musculus, Homo sapiens, Rattus norvegicus [Morisseau 2000]
- 5.7 (to 5.9 range, crude extracts from gonads, supernatant); Strongylocentrotus purpuratus [Harris 2008]
- 5.9 (sequence calculation); Mus musculus [Shin 2005]
- 5.9 (to 6.1 range, recombinant SPEH1, His6-tagged); Strongylocentrotus purpuratus [Harris 2008]
- 6.1 (isoelectric focusing); Gallus gallus [Harris 2006]

pH stability:
- 10 (rate of irreversible inactivation for wild-type enzyme increases rapidly above pH 10, but the inactivation rates for Y215F and Y152F mutant remain low at increasing pH); Agrobacterium tumefaciens [Rink 2000]
- 6.5-7.5 (quite stable at); Priestia megaterium [Gong 2003]

Thermal stability:
- SPEH1 EH activity displays a half-life of 1-2 days at room temperature; Strongylocentrotus purpuratus [Harris 2008]
- 21 °C (4 h, 50% loss of activity); Arabidopsis thaliana [Bellevik 2002b]
- 30 °C (1 h, no loss of activity); Priestia megaterium [Gong 2003]
- 30 °C (3.5 h, 50% loss of activity); Arabidopsis thaliana [Bellevik 2002b]
- 30 °C (t1/2 is 17.4 h); Mus musculus [Morisseau 2000]
- 30 °C (t1/2: 20.3 h); Rattus norvegicus [Morisseau 2000]
- 30 °C (t1/2: 8.1 h); Homo sapiens [Morisseau 2000]
- 37 °C; Homo sapiens, Rattus norvegicus, Solanum tuberosum [Meijer 1988, Morisseau 2000]
- 37 °C (2.8 h, 50% loss of activity); Arabidopsis thaliana [Bellevik 2002b]
- 37 °C (SPEH1 EH activity displays a half-life of 2 h); Strongylocentrotus purpuratus [Harris 2008]
- 37 °C (inactivation rate constants for recombinant wild-type and mutant enzymes); Homo sapiens [Srivastava 2004]
- 37 °C (over 50% loss of activity within 10 min, more than 90% loss of activity within 25 min); Mus musculus [Meijer 1988]
- 37 °C (t1/2 is 1.8 h); Mus musculus [Morisseau 2000]
- 37 °C (t1/2: 1.3 h); Homo sapiens [Morisseau 2000]
- 37 °C (t1/2: 18 h); Mus musculus [Morisseau 2000]
- 37 °C (t1/2: 2 h); Rattus norvegicus [Morisseau 2000]
- 37 °C (t1/2: 2.0 h); Rattus norvegicus [Morisseau 2000]
- 37 °C (t1/2: more than 24 h); cress [Morisseau 2000]
- 37 °C (the enzyme conserves 80% of its activity for at least 20 min); Trichoderma reesei [de Oliveira 2016]
- 4 °C (SPEH1 EH activity displays a half-life of over one week); Strongylocentrotus purpuratus [Harris 2008]
- 40 °C (6 h, stable); Priestia megaterium [Gong 2003]
- 45 °C (2.1 h, 50% loss of activity); Arabidopsis thaliana [Bellevik 2002b]
- 45 °C (t1/2 is 10.2 h); Arabidopsis thaliana [Morisseau 2000]
- 50 °C (activity decreases by 40% in the first 10 min, and 60% of the activity is preserved until 20 min of incubation); Trichoderma reesei [de Oliveira 2016]
- 50 °C (when the cosolvent DMSO is replaced by an emulsifier (Tween-80, 0.5% w/v) as an alternative additive to help disperse the water-insoluble substrate the half-life of the enzyme at 50°C increases by 2.5times); Priestia megaterium [Gong 2003]
- 51 °C (t1/2 is 6.4 h); Arabidopsis thaliana [Morisseau 2000]
- 51 °C (t1/2: 6.4 h); cress [Morisseau 2000]
- 51 °C (t1/2: more than 24 h); Solanum tuberosum [Morisseau 2000]
- 54 °C (1 h, 50% loss of activity); Arabidopsis thaliana [Bellevik 2002b]
- 55 °C (t1/2 is 0.93 h); Arabidopsis thaliana [Morisseau 2000]
- 55 °C (t1/2 is 4.7 h); Solanum tuberosum [Morisseau 2000]
- 55 °C (t1/2: 0.93 h); cress [Morisseau 2000]
- 55 °C (t1/2: 4.7 h); Solanum tuberosum [Morisseau 2000]
- 59 °C (t1/2 is 0.38 h); Arabidopsis thaliana [Morisseau 2000]
- 59 °C (t1/2 is 0.87 h); Solanum tuberosum [Morisseau 2000]
- 59 °C (t1/2: 0.38 h); cress [Morisseau 2000]
- 59 °C (t1/2: 0.87 h); Solanum tuberosum [Morisseau 2000]
- 62-67 °C (precipitation of wild-type and mutant enzymes Y215F and Y152F/Y215F); Agrobacterium tumefaciens [Rink 2000]
- 70 °C (t1/2: 7.4 min); Trichoderma reesei [de Oliveira 2016]
- 80 °C (10 min, cytosolic fraction, inactivation); Mus musculus [Haeggstroem 1986]

Enzyme: EC 3.3.2.10: soluble epoxide hydrolase.

References:
[Ota 1980] Ota, K.; Hammock, B.D. Cytosolic and microsomal epoxide hydrolases: differential properties in mammalian liver (1980), Science, 207, 1479-1481.
[Waechter 1982] Waechter, F.; Merdes, M.; Bieri, F.; Staeubli, W.; Bentley, P. Purification and characterization of a soluble epoxide hydrolase from rabbit liver (1982), Eur. J. Biochem., 125, 457-461.
[Wang 1982] Wang, P.; Meijer, J.; Guengerich, F.P. Purification of human liver cytosolic epoxide hydrolase and comparison to the microsomal enzyme (1982), Biochemistry, 21, 5769-5776.
[Gill 1983] Gill, S.S. Purification of mouse liver cytosolic epoxide hydrolase (1983), Biochem. Biophys. Res. Commun., 112, 763-769.
[Meijer 1985a] Meijer, J.; Depierre, J.W. Properties of cytosolic epoxide hydrolase purified from the liver of untreated and clofibrate-treated mice. Purification procedure and physiochemical characterization of the pure enzymes (1985), Eur. J. Biochem., 148, 421-430.
[Prestwich 1985] Prestwich, G.D.; Hammock, B.D. Rapid purification of cytosolic epoxide hydrolase from normal and clofibrate-treated animals by affinity chromatography (1985), Proc. Natl. Acad. Sci. USA, 82, 1663-1667.
[Meijer 1985b] Meijer, J.; Depierre, J.W. Properties of cytosolic epoxide hydrolase purified from the liver of untreated and clofibrate-treated mice. Characterization of optimal assay conditions, substrate specificity and effects of modulators on the catalytic activity (1985), Eur. J. Biochem., 150, 7-16.
[Hammock 1986] Hammock, B.D.; Prestwich, G.D.; Loury, D.N.; Cheung, P.Y.K.; Eng, W.S.; Park, S.K.; Moody, D.E.; Silva, M.H.; Wixtrom, R.N. Comparison of crude and affinity purified cytosolic epoxide hydrolases from hepatic tissue of control and clofibrate-fed mice (1986), Arch. Biochem. Biophys., 244, 292-309.
[Meijer 1988] Meijer, J.; DePierre, J.W. Cytosolic epoxide hydrolase (1988), Chem. Biol. Interact., 64, 207-249.
[Schladt 1988a] Schladt, L.; Hartman, R.; Woerner, W.; Thomas, H.; Oesch, F. Purification and characterization of rat-liver cytosolic epoxide hydrolase (1988), Eur. J. Biochem., 176, 31-37.
[Schladt 1988b] Schladt, L.; Thomas, H.; Hartmann, R.; Oesch, F. Human liver cytosolic epoxide hydrolases (1988), Eur. J. Biochem., 176, 715-723.
[Miki 1989] Miki, I.; Shimizu, T.; Seyama, Y.; Kitamura, S.; Yamaguchi, K.; Sano, H.; Ueno, H.; Hiratsuka, A.; Watanabe, T. Enzymic conversion of 11,12-leukotriene A4 to 11,12-dihydroxy-5,14-cis-7,9-trans-eicosatetraenoic acid. Purification of an epoxide hydrolase from the guinea pig liver cytosol (1989), J. Biol. Chem., 264, 5799-5805.
[Blee 1992] Blee, E.; Schuber, F. Occurence of fatty acid epoxide hydrolases in soybean (Glycine max) (1992), Biochem. J., 282, 711-714.
[Morisseau 1999] Morisseau, C.; Archelas, A.; Guitton, C.; Faucher, D.; Furstoss, R.; Baratti, J.C. Purification and characterization of a highly enantioselective epoxide hydrolase from Aspergillus niger (1999), Eur. J. Biochem., 263, 386-395.
[Misawa 1998] Misawa, E.; Chan Kwo Chion, C.K.C.; Archer, I.V.; Woodland, M.P.; Zhou, N.Z.; Carter, S.F.; Widdowson, D.A.; Leak, D.J. Characterisation of a catabolic epoxide hydrolase from a Corynebacterium sp. (1998), Eur. J. Biochem., 253, 173-183.
[Chang 1991] Chang, C.; Gill, S.S. Purification and characterization of an epoxide hydrolase from the peroxisomal fraction of mouse liver (1991), Arch. Biochem. Biophys., 285, 276-284.
[Dietze 1990] Dietze, E.C.; Magdalou, J.; Hammock, B.D. Human and murine cytosolic epoxide hydrolase: Physical and structural properties (1990), Int. J. Biochem., 22, 461-470.
[Morisseau 2000] Morisseau, C.; Beetham, J.K.; Pinot, F.; Debernard, S.; Newman, J.W.; Hammock, B.D. Cress and potato soluble epoxide hydrolases: purification, biochemical characterization, and comparison to mammalian enzymes (2000), Arch. Biochem. Biophys., 378, 321-332.
[Thomas 1990] Thomas, H.; Schladt, L.; Doehmer, J.; Knehr, M.; Oesch, F. Rat and human liver cytosolic epoxide hydrolases: evidence for multiple forms at the level of protein and mRNA (1990), Environ. Health Perspect., 88, 49-55.
[Summerer 2002] Summerer, S.; Hanano, A.; Utsumi, S.; Arand, M.; Schuber, F.; Blee, E. Stereochemical features of the hydrolysis of 9,10-epoxystearic acid catalysed by plant and mammalian epoxide hydrolases (2002), Biochem. J., 366, 471-480.
[Rink 2000] Rink, R.; Kingma, J.; Lutje Spelberg, J.H.; Janssen, D.B. Tyrosine residues serve as proton donor in the catalytic mechanism of epoxide hydrolase from Agrobacterium radiobacter (2000), Biochemistry, 39, 5600-5613.
[Li 2003] Li, C.; Liu, Q.; Song, X.; Ding, D.; Ji, A.; Qu, Y. Epoxide hydrolase-catalyzed resolution of ethyl 3-phenylglycidate using whole cells of Pseudomonas sp (2003), Biotechnol. Lett., 25, 2113-2116.
[Bellevik 2002a] Bellevik, S.; Zhang, J.; Meijer, J. Brassica napus soluble epoxide hydrolase (BNSEH1) (2002), Eur. J. Biochem., 269, 5295-5302.
[Bellevik 2002b] Bellevik, S.; Summerer, S.; Meijer, J. Overexpression of Arabidopsis thaliana soluble epoxide hydrolase 1 in Pichia pastoris and characterisation of the recombinant enzyme (2002), Protein Expr. Purif., 26, 65-70.
[DuTeaux 2004] DuTeaux, S.B.; Newman, J.W.; Morisseau, C.; Fairbairn, E.A.; Jelks, K.; Hammock, B.D.; Miller, M.G. Epoxide hydrolases in the rat epididymis: possible roles in xenobiotic and endogenous fatty acid metabolism (2004), Toxicol. Sci., 78, 187-195.
[Shin 2005] Shin, J.H.; Engidawork, E.; Delabar, J.M.; Lubec, G. Identification and characterization of soluble epoxide hydrolase in mouse brain by a robust protein biocehmical method (2005), Amino Acids, 28, 63-69.
[Jones 2005] Jones, P.D.; Wolf, N.M.; Morisseau, C.; Whetstone, P.; Hock, B.; Hammock, B.D. Fluorescent substrates for soluble epoxide hydrolase and application to inhibition studies (2005), Anal. Biochem., 343, 66-75.
[Morisseau 2005] Morisseau, C.; Hammock, B.D. Epoxide hydrolases: mechanisms, inhibitor designs, and biological roles (2005), Annu. Rev. Pharmacol. Toxicol., 45, 311-333.
[Morisseau 1998] Morisseau, C.; Du, G.; Newman, J.W.; Hammock, B.D. Mechanism of mammalian soluble epoxide hydrolase inhibition by chalcone oxide derivatives (1998), Arch. Biochem. Biophys., 356, 214-228.
[Srivastava 2004] Srivastava, P.K.; Sharma, V.K.; Kalonia, D.S.; Grant, D.F. Polymorphisms in human soluble epoxide hydrolase: effects on enzyme activity, enzyme stability, and quarternary structure (2004), Arch. Biochem. Biophys., 427, 164-169.
[Arand 1999] Arand, M.; Hemmer, H.; Duerk, H.; Barattis, J.; Archelas, A.; Furstoss, R. Cloning and molecular characterization of a soluble epoxide hydrolase from Aspergillus niger that is related to mammalian microsomal epoxide hydrolase (1999), Biochem. J., 344, 273-280.
[Dietze 1991] Dietze, E.C.; Kuwano, E.; Casa, J.; Hammock, B.D. Inhibition of cytosolic epoxide hydrolase by trans-3-phenylglycidols (1991), Biochem. Pharmacol., 42, 1163-1175.
[Tran 2005] Tran, K.L.; Aronov, P.A.; Tanaka, H.; Newman, J.W.; Hammock, B.D.; Morisseau, C. Lipid sulfates and sulfonates are allosteric competitive inhibitors of the N-terminal phosphatase activity of the mammalian soluble poxide hydrolase (2005), Biochemistry, 44, 12179-12187.
[Dietze 1993a] Dietze, E.C.; Stephens, J.; Magdalou, J.; Bender, D.M.; Moyer, M.; Fowler, B.; Hammock, B.D. Inhibition of human and murine cytosolic epoxide hydrolase by group-selective reagents (1993), Comp. Biochem. Physiol. B, 104, 299-308.
[Arahira 2000] Arahira, M.; Nong, V.H.; Udaka, K.; Fukazawa, C. Purification, molecular cloning and ethylene-inducible expression of a soluble-type epoxide hydrolase from soybean (Glycine max [L.] Merr.) (2000), Eur. J. Biochem., 267, 2649-2657.
[Dietze 1993b] Dietze, E.D.; Kuwano, E.; Hammock, B.D. The interaction of cytosolic epoxide hydrolase with chiral epoxides (1993), Int. J. Biochem., 25, 43-52.
[Haeggstroem 1986] Haeggstroem, J.; Meijer, J.; Radmark, O. Leukotriene A4. Enzymatic conversion into 5,6-dihydroxy-7,9,11,14-eicosatetraenoic acid by mouse liver cytosolic epoxide hydrolase (1986), J. Biol. Chem., 261, 6332-6337.
[McElroy 2003] McElroy, N.R.; Jurs, P.C. QSAR and classification of murine and human soluble epoxide hydrolase inhibition by urea-like compounds (2003), J. Med. Chem., 46, 1066-1080.
[Stapleton 1994] Stapleton, A.; Beetham, J.K.; Pinot, F.; Garbarino, J.E.; Rockhold, D.R.; Friedman, M.; Hammock, B.D.; Belknap, W.R. Cloning and expression of soluble epoxide hydrolase from potato (1994), Plant J., 6, 251-258.
[Harris 2006] Harris, T.R.; Morisseau, C.; Walzem, R.L.; Ma, S.J.; Hammock, B.D. The cloning and characterization of a soluble epoxide hydrolase in chicken (2006), Poult. Sci., 85, 278-287.
[Newman 2005] Newman, J.W.; Morisseau, C.; Hammock, B.D. Epoxide hydrolases: their roles and interactions with lipid metabolism (2005), Prog. Lipid Res., 44, 1-51.
[Draper 1999] Draper, A.J.; Hammock, B.D. Inhibition of soluble and microsomal epoxide hydrolase by zinc and other metals (1999), Toxicol. Sci., 52, 26-32.
[Gong 2003] Gong, P.F.; Xu, J.H.; Tang, Y.F.; Wu, H.Y. Improved catalytic performance of Bacillus megaterium epoxide hydrolase in a medium containing Tween-80 (2003), Biotechnol. Prog., 19, 652-654.
[Harris 2008] Harris, T.R.; Aronov, P.A.; Hammock, B.D. Soluble epoxide hydrolase homologs in Strongylocentrotus purpuratus suggest a gene duplication event and subsequent divergence (2008), DNA Cell Biol., 27, 467-477.
[Cronin 2008] Cronin, A.; Homburg, S.; Duerk, H.; Richter, I.; Adamska, M.; Frere, F.; Arand, M. Insights into the catalytic mechanism of human sEH phosphatase by site-directed mutagenesis and LC-MS/MS analysis (2008), J. Mol. Biol., 383, 627-640.
[Rawal 2009] Rawal, S.; Morisseau, C.; Hammock, B.D.; Shivachar, A.C. Differential subcellular distribution and colocalization of the microsomal and soluble epoxide hydrolases in cultured neonatal rat brain cortical astrocytes (2009), J. Neurosci. Res., 87, 218-227.
[Morisseau 2008] Morisseau, C.; Hammock, B.D. Gerry Brooks and epoxide hydrolases: four decades to a pharmaceutical (2008), Pest Manag. Sci., 64, 594-609.
[Shi 2008] Shi, D.H.; Xu, C.; Guo, B.X.; Wang, X.T.; Chen, Y.X.; Tan, R.X. Inhibition of soluble epoxide hydrolase by extracts derived from inflammation-treating Chinese medicinal herbs (2008), Phytother. Res., 22, 1264-1268.
[Luria 2009] Luria, A.; Morisseau, C.; Tsai, H.J.; Yang, J.; Inceoglu, B.; De Taeye, B.; Watkins, S.M.; Wiest, M.M.; German, J.B.; Hammock, B.D. Alteration in plasma testosterone levels in male mice lacking soluble epoxide hydrolase (2009), Am. J. Physiol. Endocrinol. Metab., 297, E375-E383.
[Qiu 2011] Qiu, H.; Li, N.; Liu, J.Y.; Harris, T.R.; Hammock, B.D.; Chiamvimonvat, N. Soluble epoxide hydrolase inhibitors and heart failure (2011), Cardiovasc. Ther., 29, 99-111.
[Revermann 2010b] Revermann, M. Pharmacological inhibition of the soluble epoxide hydrolase-from mouse to man (2010), Curr. Opin. Pharmacol., 10, 173-178.
[Marino 2009] Marino, J.P. Soluble epoxide hydrolase, a target with multiple opportunities for cardiovascular drug discovery (2009), Curr. Top. Med. Chem., 9, 452-463.
[Tsai 2010] Tsai, H.J.; Hwang, S.H.; Morisseau, C.; Yang, J.; Jones, P.D.; Kasagami, T.; Kim, I.H.; Hammock, B.D. Pharmacokinetic screening of soluble epoxide hydrolase inhibitors in dogs (2010), Eur. J. Pharm. Sci., 40, 222-238.
[Barbosa-Sicard 2009] Barbosa-Sicard, E.; Froemel, T.; Keserue, B.; Brandes, R.P.; Morisseau, C.; Hammock, B.D.; Braun, T.; Krueger, M.; Fleming, I. Inhibition of the soluble epoxide hydrolase by tyrosine nitration (2009), J. Biol. Chem., 284, 28156-28163.
[Zhang 2009b] Zhang, W.; Iliff, J.J.; Campbell, C.J.; Wang, R.K.; Hurn, P.D.; Alkayed, N.J. Role of soluble epoxide hydrolase in the sex-specific vascular response to cerebral ischemia (2009), J. Cereb. Blood Flow Metab., 29, 1475-1481.
[Falck 2009] Falck, J.; Kodela, R.; Manne, R.; Atcha, K.; Puli, N.; Dubasi, N.; Manthati, V.; Capdevila, J.; Yi, X.; Goldman, D.; Morisseau, C.; Hammock, B.; Campbell, W. 14,15-Epoxyeicosa-5,8,11-trienoic acid (14,15-EET) surrogates containing epoxide bioisosteres: Influence upon vascular relaxation and soluble epoxide hydrolase inhibition (2009), J. Med. Chem., 52, 5069-5075.
[Eldrup 2009] Eldrup, A.B.; Soleymanzadeh, F.; Taylor, S.J.; Muegge, I.; Farrow, N.A.; Joseph, D.; McKellop, K.; Man, C.C.; Kukulka, A.; De Lombaert, S. Structure-based optimization of arylamides as inhibitors of soluble epoxide hydrolase (2009), J. Med. Chem., 52, 5880-5895.
[Liu 2009b] Liu, J.Y.; Park, S.H.; Morisseau, C.; Hwang, S.H.; Hammock, B.D.; Weiss, R.H. Sorafenib has soluble epoxide hydrolase inhibitory activity, which contributes to its effect profile in vivo (2009), Mol. Cancer Ther., 8, 2193-2203.
[Purba 2014] Purba, E.R.; Oguro, A.; Imaoka, S. Isolation and characterization of Xenopus soluble epoxide hydrolase (2014), Biochim. Biophys. Acta, 1841, 954-962.
[Harris 2013] Harris, T.R.; Hammock, B.D. Soluble epoxide hydrolase: gene structure, expression and deletion (2013), Gene, 526, 61-74.
[Nelson 2013] Nelson, J.W.; Subrahmanyan, R.M.; Summers, S.A.; Xiao, X.; Alkayed, N.J. Soluble epoxide hydrolase dimerization is required for hydrolase activity (2013), J. Biol. Chem., 288, 7697-7703.
[Woo 2012a] Woo, M.; Kim, H.; Lee, E. Development and characterization of recombinant whole cells expressing the soluble epoxide hydrolase of Danio rerio and its variant for enantioselective resolution of racemic styrene oxides (2012), J. Indust. Eng. Chem., 18, 384-391.
[de Oliveira 2016] de Oliveira, G.; Adriani, P.; Borges, F.; Lopes, A.; Campana, P.; Chambergo, F. Epoxide hydrolase of Trichoderma reesei Biochemical properties and conformational characterization (2016), Int. J. Biol. Macromol., 89, 569-574 .
[Lee 2017] Lee, K.S.; Henriksen, N.M.; Ng, C.J.; Yang, J.; Jia, W.; Morisseau, C.; Andaya, A.; Gilson, M.K.; Hammock, B.D. Probing the orientation of inhibitor and epoxy-eicosatrienoic acid binding in the active site of soluble epoxide hydrolase (2017), Arch. Biochem. Biophys., 613, 1-11 .
[Liu 2015] Liu, J.Y.; Tsai, H.J.; Morisseau, C.; Lango, J.; Hwang, S.H.; Watanabe, T.; Kim, I.H.; Hammock, B.D. In vitro and in vivo metabolism of N-adamantyl substituted urea-based soluble epoxide hydrolase inhibitors (2015), Biochem. Pharmacol., 98, 718-731 .
[Burmistrov 2018] Burmistrov, V.; Morisseau, C.; Harris, T.R.; Butov, G.; Hammock, B.D. Effects of adamantane alterations on soluble epoxide hydrolase inhibition potency, physical properties and metabolic stability (2018), Bioorg. Chem., 76, 510-527 .
[Amano 2015] Amano, Y.; Tanabe, E.; Yamaguchi, T. Identification of N-ethylmethylamine as a novel scaffold for inhibitors of soluble epoxide hydrolase by crystallographic fragment screening (2015), Bioorg. Med. Chem., 23, 2310-2317 .
[Gurung 2018] Gurung, A.B.; Mayengbam, B.; Bhattacharjee, A. Discovery of novel drug candidates for inhibition of soluble epoxide hydrolase of arachidonic acid cascade pathway implicated in atherosclerosis (2018), Comput. Biol. Chem., 74, 1-11 .
[Kim 2018] Kim, J.H.; Cho, I.S.; Ryu, J.; Lee, J.S.; Kang, J.S.; Kang, S.Y.; Kim, Y.H. In vitro and in silico investigation of anthocyanin derivatives as soluble epoxide hydrolase inhibitors (2018), Int. J. Biol. Macromol., 112, 961-967 .
[Woo 2012b] Woo, M.H.;Kim, H.S.; Lee, E.Y. Development and characterization of recombinant whole cells expressing the soluble epoxide hydrolase of Danio rerio and its variant for enantioselective resolution of racemic styrene oxides (2012), J. Ind. Eng. Chem., 18, 384-391 .
[Yamanashi 2018] Yamanashi, H.; Boeglin, W.E.; Morisseau, C.; Davis, R.W.; Sulikowski, G.A.; Hammock, B.D.; Brash, A.R. Catalytic activities of mammalian epoxide hydrolases with cis and trans fatty acid epoxides relevant to skin barrier function (2018), J. Lipid Res., 59, 684-695 .
[Bloecher 2016] Bloecher, R.; Lamers, C.; Wittmann, S.K.; Merk, D.; Hartmann, M.; Weizel, L.; Diehl, O.; Brueggerhoff, A.; Boss, M.; Kaiser, A.; Schader, T.; Goebel, T.; Grundmann, M.; Angioni, C.; Heering, J.; Geisslinger, G.; Wurglics, M.; Kostenis, E.; Bruene, B.; Steinhilber, D.; Schubert-Zsilavecz, M.; Kahn, K.a.h.n.t. N-Benzylbenzamides a novel merged scaffold for orally available dual soluble epoxide hydrolase/peroxisome proliferator-activated receptor gamma modulators (2016), J. Med. Chem., 59, 61-81 .
[Meirer 2016] Meirer, K.; Glatzel, D.; Kretschmer, S.; Wittmann, S.K.; Hartmann, M.; Bloecher, R.; Angioni, C.; Geisslinger, G.; Steinhilber, D.; Hofmann, B.; Fuerst, R.; Proschak, E. Design, synthesis and cellular characterization of a dual inhibitor of 5-lipoxygenase and soluble epoxide hydrolase (2016), Molecules, 22, 45-54 .
[Abis 2019] Abis, G.; Charles, R.L.; Eaton, P.; Conte, M.R. Expression, purification, and characterisation of human soluble epoxide hydrolase (hsEH) and of its functional C-terminal domain (2019), Protein Expr. Purif., 153, 105-113 .